Regulator: TRIM15 (tripartite motif containing 15)
Species: Homo sapiens
Database: CollecTRI2
Regulator class: transcription cofactor
Content: signed links from curated resources and from text mining of abstracts (ExTRI2); counts in brackets are statements of an increase or a decrease

Activated targets (4):
- CDH2 (cadherin 2): ExTRI2; PMID 33515345
- JUN (Jun proto-oncogene, AP-1 transcription factor subunit): GOA; PMID 23077300
- MAPK1 (mitogen-activated protein kinase 1): ExTRI2; PMID 34497368
- SNAI1 (snail family transcriptional repressor 1): ExTRI2; PMID 36670097

Repressed targets (5):
- CCND1 (cyclin D1): ExTRI2; PMID 33515345
- CDH1 (cadherin 1): ExTRI2; PMID 33515345
- CTNNB1 (catenin beta 1): ExTRI2; PMID 33515345
- MYC (MYC proto-oncogene, bHLH transcription factor): ExTRI2; PMID 33515345
- VIM (vimentin): ExTRI2; PMID 33515345

Targets with no sign in the literature, given a positive sign by the database's default rules (4):
- VASP (vasodilator stimulated phosphoprotein): ExTRI2; PMID 25450970
- CORO1B (coronin 1B): ExTRI2; PMID 25450970
- FBLIM1 (filamin binding LIM protein 1): ExTRI2; PMID 25450970
- CTTN (cortactin): ExTRI2; PMID 25450970
